Curated chemical-gene interactions, Comparative Toxicogenomics Database
Organism: Equus caballus

Interactions in context:
- CGB3 protein results in increased abundance of the compound (PMID 20130263)
- PAPPA protein affects the reaction [CGB3 protein results in increased abundance of the compound] (PMID 20130263)
- [the compound co-treated with Progesterone] results in increased expression of IL1RN mRNA (PMID 19157767)

Compound: Estradiol (MeSH D004958)
